MNXR175675: Py-NPase

Reaction: alpha-D-ribose 1-phosphate + a pyrimidine nucleobase = Pyrimidine-Nucleosides + phosphate
Not balanced or not checked.
Compounds:
- alpha-D-ribose 1-phosphate (MNXM1103205; chebi:57720), C5H9O8P, charge -2, SMILES O=P([O-])([O-])O[C@H]1O[C@H](CO)[C@@H](O)[C@H]1O
- a pyrimidine nucleobase (MNXM79941; chebi:26432), C4HN2*4, charge 0, SMILES [*]C1=NC(=[*])NC([*])=C1[*]
- Pyrimidine-Nucleosides (MNXM730853; seedM:cpd28004), C5H8O3*2, charge 0, SMILES [*][C@@H]1[C@H](O)[C@@H](CO)O[C@H]1[*]
- phosphate (MNXM9; chebi:43474), HO4P, charge -2, SMILES [H]OP(=O)([O-])[O-]
EC numbers: 2.4.2.2 (pyrimidine-nucleoside phosphorylase)

The same reaction in each source database:
- ModelSEED rxn20642 (Py-NPase; PYRIMIDINE-NUCLEOSIDE-PHOSPHORYLASE-RXN.c; pyrimidine-nucleoside phosphorylase; pyrimidine-nucleoside:phosphate alpha-D-ribosyltransferase): Phosphate + Pyrimidine-Nucleosides = Ribose 1-phosphate + Pyrimidine-Bases
